Pentose phosphate pathway in Streptococcus agalactiae serotype III (strain NEM316)

Class: Carbohydrate degradation

Sub-pathway: D-ribose 5-phosphate from D-ribulose 5-phosphate (non-oxidative stage)
Step 1 of 1: Ribose-5-phosphate isomerase A, gene rpiA (gbs1256), UniProt Q8E4Y6, EC 5.3.1.6
  aldehydo-D-ribose 5-phosphate = D-ribulose 5-phosphate [RHEA:14657]
  Evidence for the pathway: by sequence model

Sub-pathway: D-glyceraldehyde 3-phosphate and beta-D-fructose 6-phosphate from D-ribose 5-phosphate and D-xylulose 5-phosphate (non-oxidative stage)
Step 2 of 3: Transaldolase, gene tal (gbs1850), UniProt Q8E3B1, EC 2.2.1.2
  D-sedoheptulose 7-phosphate + D-glyceraldehyde 3-phosphate = D-erythrose 4-phosphate + beta-D-fructose 6-phosphate [RHEA:17053]
  Location: Cytoplasm
  Function: Transaldolase involved in the non-oxidative phase in the pentose phosphate pathway. Catalyzes the reversible conversion of sedoheptulose-7-phosphate and D-glyceraldehyde 3-phosphate into erythrose-4-phosphate and beta-D-fructose 6-phosphate. Transaldolase is important for the balance of metabolites in the pentose-phosphate pathway.
  Evidence for the pathway: by sequence model
